Reaction: 1-Naphthaldehyde + NAD+ + H2O <=> 1-Naphthoic acid + NADH + H+
KEGG reaction R06918

[Equation]
1-Naphthaldehyde + NAD+ + H2O <=> 1-Naphthoic acid + NADH + H+

[Compounds]
* H2O (C00001, H2O)
* NAD+ (C00003, C21H28N7O14P2)
* NADH (C00004, C21H29N7O14P2)
* H+ (C00080, H)
* 1-Naphthaldehyde (C14090, C11H8O)
* 1-Naphthoic acid (C14091, C11H8O2)

[Substrate-product pairs]
* NAD+ / NADH (RC00001)
* 1-Naphthaldehyde / 1-Naphthoic acid (RC00075)

[Pathways]
* Naphthalene degradation (map00626)
* Microbial metabolism in diverse environments (map01120)
* Degradation of aromatic compounds (map01220)

[Enzymes]
* (EC 1.2.1.-)

[Comment]
* 1-naphthaldehyde dehydrogenase
